MNXR99625: Folylpolyglutamate synthetase

Reaction: H(+) + Hexaglutamyl folate (THF) + ADP + phosphate = Pentaglutamyl folate (THF) + ATP + L-glutamate
Mass and charge balanced.
Compounds:
- H(+) (MNXM1; mnx:PROTON), H, charge 1, SMILES [H+]
- Hexaglutamyl folate (THF) (MNXM3616; biggM:6thf), C44H51N12O21, charge -7, SMILES NC1=NC2=C(NC(CNC3=CC=C(C(=O)N(C(=O)CCC(N)C(=O)[O-])[C@](C(=O)CCC(N)C(=O)[O-])(C(=O)OC(=O)CCC(N)C(=O)[O-])C(CC(=O)[O-])(C(=O)CCC(N)C(=O)[O-])C(=O)CCC(N)C(=O)[O-])C=C3)CN2)C([O-])=N1
- ADP (MNXM40333; chebi:456216), C10H12N5O10P2, charge -3, SMILES NC1=NC=NC2=C1N=CN2[C@@H]1O[C@H](COP(=O)([O-])OP(=O)([O-])[O-])[C@@H](O)[C@H]1O
- phosphate (MNXM9; chebi:43474), HO4P, charge -2, SMILES [H]OP(=O)([O-])[O-]
- Pentaglutamyl folate (THF) (MNXM3687; biggM:5thf), C39H45N11O18, charge -6, SMILES [NH-]C1=NC2=C(NC(CNC3=CC=C(C(=O)N(C(=O)CCC(N)C(=O)[O-])[C@@](C(=O)CCC(N)C(=O)[O-])(C(=O)OC(=O)CCC(N)C(=O)[O-])C(CC(=O)[O-])C(=O)CCC(N)C(=O)[O-])C=C3)CN2)C(O)=N1
- ATP (MNXM3; chebi:30616), C10H12N5O13P3, charge -4, SMILES NC1=NC=NC2=C1N=CN2[C@@H]1O[C@H](COP(=O)([O-])OP(=O)([O-])OP(=O)([O-])[O-])[C@@H](O)[C@H]1O
- L-glutamate (MNXM741173; chebi:29985), C5H8NO4, charge -1, SMILES [NH3+][C@@H](CCC(=O)[O-])C(=O)[O-]

The same reaction in each source database:
- BiGG FPGS2 (Folylpolyglutamate synthetase): ADP C10H12N5O10P2 + H+ + Phosphate + Hexaglutamyl folate  (THF) = ATP C10H12N5O13P3 + L-Glutamate + Pentaglutamyl folate (THF)
- BiGG FPGS2m (Folylpolyglutamate synthetase, mitochondrial): ADP C10H12N5O10P2 + H+ + Phosphate + Hexaglutamyl folate  (THF) = ATP C10H12N5O13P3 + L-Glutamate + Pentaglutamyl folate (THF)
